Automatic matches of the figure's words to Homo sapiens gene names (unchecked): MX1, OAS1, JAK1, IRF9, TYK2, STAT2, IRF1, IRF3, IRF7

Caption: Pseudomonas aeruginosa secreted protease AprA degrades IFN-λ and reduces the antiviral response to RSV and hRV infection. Sörensen and others () report that the protease AprA can inhibit the antiviral response of bronchial epithelial cells. When RSV or hRV infect the airway, they are sensed by endosomal PRRs of bronchial epithelial cells. This recognition triggers the activation and nuclear translocation of transcription factors such as IRF1, IRF3, IRF7, and NF-κB, leading to transcription, translation, and secretion of IFN-λ. The binding of this cytokine to its receptor (IFNLR) activates a JAK/STAT-dependent pathway that promotes the transcription of ISGs through binding to an ISRE. Those ISGs, which include MX1 and OAS1, have antiviral properties and decrease virus spread and cytopathic effects. However, specific strains of the bacterium P. aeruginosa, such as PAO1, can alter this mechanism. This microorganism produces the alkaline protease AprA, whose expression depends on the quorum sensing regulator LasR. After secretion through the T1SS, this enzyme degrades IFN-λ, thereby inhibiting downstream signaling through IFNLR, production of ISGs, and antiviral effects. hRV, human rhinovirus; IFN, interferon; IFNLR, IFN-λ receptor; IRF, IFN regulatory factor; ISG, interferon stimulated gene; ISRE, interferon stimulated response element; NF-κB, nuclear factor-κB; PRR, pattern recognition receptor; RSV, respiratory syncytial virus; T1SS, type I secretion system. Color images are available online.
Paper: Pseudomonas aeruginosa Can Degrade Interferon λ, Thereby Repressing the Antiviral Response of Bronchial Epithelial Cells. Adeline Peignier, et al. J Interferon Cytokine Res.  August 2020;40(8):429-431. PMC7461995, F1
Pathway figure: Pseudomonas aeruginosa Can Degrade Interferon λ, Thereby Repressing the Antiviral Response of Bronchial Epithelial Cells
